BIRC6
Type: protein
Organism: Homo sapiens
Identifier: Q9NR09
Protein name: Dual E2 ubiquitin-conjugating enzyme/E3 ubiquitin-protein ligase BIRC6

Curated causal relations that act on it:
1. Ub:E1 (UBA1 substrate) (complex: UBA1, Ubiquitin) up-regulates the activity of BIRC6 by ubiquitination.
  Evidence (PMID 34199813; Homo sapiens): The ubiquitination process is mediated sequentially by three classes of enzymes consisting of a Ub-activating enzyme E1, a Ub-conjugating enzyme E2, and a Ub ligase E3. Ub is first activated by E1 in an adenosine 5′-triphosphate (ATP)-dependent manner t
2. Ub:E1 (UBA6 substrate) (complex: UBA6, Ubiquitin) up-regulates the activity of BIRC6 by ubiquitination.
  Evidence (PMID 34199813; Homo sapiens): The ubiquitination process is mediated sequentially by three classes of enzymes consisting of a Ub-activating enzyme E1, a Ub-conjugating enzyme E2, and a Ub ligase E3. Ub is first activated by E1 in an adenosine 5′-triphosphate (ATP)-dependent manner t